# TBL1Y
Organism: Homo sapiens
Identifier: Q9BQ87
Protein name: F-box-like/WD repeat-containing protein TBL1Y

Regulation collected from pathway and interaction resources:
- Binding partners, no direction known: APC2 [KEGG, Wang]

Intercellular roles and location: intracellular